Curated chemical-gene interactions, Comparative Toxicogenomics Database
Organism: Homo sapiens

Interactions in context:
- [the compound co-treated with Morphine] results in decreased expression of ARRB2 mRNA (PMID 19477204)

Effects on cell and tissue processes:
- the compound results in increased apoptotic DNA fragmentation, in Aborted Fetus, Brain, Neurons, Cells, Cultured (PMID 15717263)
- Morphine promotes the reaction [the compound results in increased apoptotic DNA fragmentation], in Aborted Fetus, Brain, Neurons, Cells, Cultured (PMID 15717263)
- ARRB2 protein inhibits the reaction [[the compound co-treated with Morphine] results in increased apoptotic process], in Jurkat Cells (PMID 19477204)
- [the compound co-treated with Morphine] results in increased apoptotic process, in Blood, Leukocytes, Mononuclear, Cells, Cultured (PMID 19477204)
- [the compound co-treated with Morphine] results in increased apoptotic process, in Jurkat Cells (PMID 19477204)
- the compound results in increased apoptotic process, in Aborted Fetus, Brain, Neurons, Cells, Cultured (PMID 15717263)
- the compound results in increased apoptotic process, in T-Lymphocytes (PMID 19477204)
- Morphine promotes the reaction [the compound results in increased apoptotic process], in Aborted Fetus, Brain, Neurons, Cells, Cultured (PMID 15717263)
- Naloxone inhibits the reaction [Morphine promotes the reaction [the compound results in increased apoptotic process]], in Aborted Fetus, Brain, Neurons, Cells, Cultured (PMID 15717263)
- SB 203580 inhibits the reaction [Morphine promotes the reaction [the compound results in increased apoptotic process]], in Aborted Fetus, Brain, Neurons, Cells, Cultured (PMID 15717263)
- [the compound co-treated with Morphine] results in increased MAPK cascade, in Aborted Fetus, Brain, Neurons, Cells, Cultured (PMID 15717263)
- SB 203580 inhibits the reaction [[the compound co-treated with Morphine] results in increased MAPK cascade], in Aborted Fetus, Brain, Neurons, Cells, Cultured (PMID 15717263)

Compound: gp120 protein, Human immunodeficiency virus 1 (MeSH C514793)
